Molecular mechanism of MeJA for anti inflammatory activity.On inflammation or tissue injury, the endothelial membrane permeability change and migrates immune host cell at the cyte of inflammation or injury
Molecular mechanism of plant stress hormone methyl jasmonate for its anti-inflammatory activity. S.M. Gunjegaonkar, et al. Plant Signal Behav. 2019;14(10):e1642038. PMC6768180, F1

Molecular mechanism of MeJA for anti inflammatory activity.On inflammation or tissue injury, the endothelial membrane permeability change and migrates immune host cell at the cyte of inflammation or injury. Phospholipids (PLA2 mediated) or diacylglycerol (DG lipase-mediated), later Lipooxygenase (LOX) and cyclooxygenase (COX) act on eicosanoate and synthesis leukotrienes and prostaglandins (PGH2) and PG isomers PGE2 produces inflammation. Mitogen-activated protein kinase (MAPK) activates NF-κB pathway which further translocated to nucleus and enhance the expression of proinflammatory genes for cytokines (IL and TNF-α), iNOS, COX-II. Reactive oxygen species (ROS)/reactive oxygen species (RNS) responsible to enhance activity of COX and increases synthesis of proinflammatory mediators.
